Lysine Metabolism in Escherichia coli BL21(DE3)
Subsystem of iECD_1391, a genome-scale metabolic model of Escherichia coli BL21(DE3). It holds 3 reactions and 3 genes.

1. Piperideine dehydrogenase, EC 1.5.1
   2 H2O + NAD+ + Piperideine → 5-Aminopentanoate + H+ + NADH  (cytosol)
   Genes: garR
   MetaNetX MNXR103138

2. Glutarate-semialdehyde:NAD+ oxidoreductase, EC 1.2.1.20
   H2O + NAD+ + 5-Oxopentanoate ⇌ Glutarate + 2 H+ + NADH  (cytosol)
   Genes: gabD
   Rhea 12065, 12064; KEGG R02401; MetaNetX MNXR102248

3. Glutaryl-CoA synthetase, EC 6.2.1.6
   ATP + CoA + Glutarate → ADP + Glutaryl-CoA mitochondria + Phosphate  (cytosol)
   Genes: sucD
   Rhea 14172, 14169; KEGG R02402; MetaNetX MNXR100212